2-(3,4-dimethoxybenzyl)-7-(1-(1-hydroxyethyl)-4-phenylbutyl)-5-methylimidazo(5,1-f)(1,2,4)triazin-4 (3H)-one
Rattus norvegicus, Comparative Toxicogenomics Database, MeSH C539142

Effects on cell and tissue processes:
- 2-(3,4-dimethoxybenzyl)-7-(1-(1-hydroxyethyl)-4-phenylbutyl)-5-methylimidazo(5,1-f)(1,2,4)triazin-4 (3H)-one results in increased cAMP biosynthetic process, in Cerebral Cortex, Neurons, Cells, Cultured (PMID 19684253)
- 2-(3,4-dimethoxybenzyl)-7-(1-(1-hydroxyethyl)-4-phenylbutyl)-5-methylimidazo(5,1-f)(1,2,4)triazin-4 (3H)-one promotes the reaction [2,2'-(hydroxynitrosohydrazono)bis-ethanamine results in increased cGMP biosynthetic process], in Cerebral Cortex, Neurons, Cells, Cultured (PMID 19684253)
- 2-(3,4-dimethoxybenzyl)-7-(1-(1-hydroxyethyl)-4-phenylbutyl)-5-methylimidazo(5,1-f)(1,2,4)triazin-4 (3H)-one results in increased cGMP biosynthetic process, in Cerebral Cortex, Neurons, Cells, Cultured (PMID 19684253)
- [2-(3,4-dimethoxybenzyl)-7-(1-(1-hydroxyethyl)-4-phenylbutyl)-5-methylimidazo(5,1-f)(1,2,4)triazin-4 (3H)-one co-treated with 2-(3,4-dimethoxybenzyl)-7-(1-(1-hydroxyethyl)-4-phenylbutyl)-5-methylimidazo(5,1-f)(1,2,4)triazin-4 (3H)-one] results in increased memory (PMID 25896769)
- 2-(3,4-dimethoxybenzyl)-7-(1-(1-hydroxyethyl)-4-phenylbutyl)-5-methylimidazo(5,1-f)(1,2,4)triazin-4 (3H)-one results in increased memory (PMID 18499090)
- 2-(3,4-dimethoxybenzyl)-7-(1-(1-hydroxyethyl)-4-phenylbutyl)-5-methylimidazo(5,1-f)(1,2,4)triazin-4 (3H)-one results in increased nitric-oxide synthase activity, in Hippocampus (PMID 18499090)
- 2-(3,4-dimethoxybenzyl)-7-(1-(1-hydroxyethyl)-4-phenylbutyl)-5-methylimidazo(5,1-f)(1,2,4)triazin-4 (3H)-one results in increased nitric-oxide synthase activity, in Corpus Striatum (PMID 18499090)
- 2-(3,4-dimethoxybenzyl)-7-(1-(1-hydroxyethyl)-4-phenylbutyl)-5-methylimidazo(5,1-f)(1,2,4)triazin-4 (3H)-one results in increased nitric-oxide synthase activity, in Cerebral Cortex (PMID 18499090)
- 2-(3,4-dimethoxybenzyl)-7-(1-(1-hydroxyethyl)-4-phenylbutyl)-5-methylimidazo(5,1-f)(1,2,4)triazin-4 (3H)-one promotes the reaction [spermine nitric oxide complex results in increased vasodilation], in Pulmonary Artery (PMID 24899690)
- 2-(3,4-dimethoxybenzyl)-7-(1-(1-hydroxyethyl)-4-phenylbutyl)-5-methylimidazo(5,1-f)(1,2,4)triazin-4 (3H)-one promotes the reaction [spermine nitric oxide complex results in increased vasodilation], in Aorta (PMID 24899690)
- [Oxygen deficiency co-treated with 2-(3,4-dimethoxybenzyl)-7-(1-(1-hydroxyethyl)-4-phenylbutyl)-5-methylimidazo(5,1-f)(1,2,4)triazin-4 (3H)-one co-treated with treprostinil] results in increased vasodilation, in Aorta (PMID 24899690)
- [Oxygen deficiency co-treated with 2-(3,4-dimethoxybenzyl)-7-(1-(1-hydroxyethyl)-4-phenylbutyl)-5-methylimidazo(5,1-f)(1,2,4)triazin-4 (3H)-one] promotes the reaction [treprostinil results in increased vasodilation], in Pulmonary Artery (PMID 24899690)
- Oxygen deficiency inhibits the reaction [2-(3,4-dimethoxybenzyl)-7-(1-(1-hydroxyethyl)-4-phenylbutyl)-5-methylimidazo(5,1-f)(1,2,4)triazin-4 (3H)-one promotes the reaction [spermine nitric oxide complex results in increased vasodilation]], in Pulmonary Artery (PMID 24899690)
- Oxygen deficiency inhibits the reaction [2-(3,4-dimethoxybenzyl)-7-(1-(1-hydroxyethyl)-4-phenylbutyl)-5-methylimidazo(5,1-f)(1,2,4)triazin-4 (3H)-one promotes the reaction [spermine nitric oxide complex results in increased vasodilation]], in Aorta (PMID 24899690)
